Purine metabolism (5-Aminoimidazole Ribonucleotide biosynthesis) in Acetobacter fabarum
Subsystem of Ankrah2021 - Genome scale metabolic model of Drosophila gut microbe Acetobacter fabarum (BioModels MODEL2002040002), a genome-scale metabolic model of Acetobacter fabarum. It holds 6 reactions and 8 genes.

1. Phosphoribosylpyrophosphate synthetase, EC 2.7.6.1
   ATP + alpha-D-Ribose 5-phosphate => AMP + H+ + 5-Phospho-alpha-D-ribose 1-diphosphate  (cytoplasm)
   Genes: HK20_09055

2. Glutamine phosphoribosyldiphosphate amidotransferase, EC 2.4.2.14
   L-Glutamine + H2O + 5-Phospho-alpha-D-ribose 1-diphosphate => L-Glutamate + Diphosphate + 5-Phospho-beta-D-ribosylamine  (cytoplasm)
   Genes: HK20_02135

3. PRAGS, EC 6.3.4.13
   ATP + Glycine + 5-Phospho-beta-D-ribosylamine => ADP + N1-(5-Phospho-D-ribosyl)glycinamide + H+ + Phosphate  (cytoplasm)
   Genes: HK20_07260

4. Phosphoribosylglycinamide formyltransferase, EC 2.1.2.2
   10-Formyltetrahydrofolate + N1-(5-Phospho-D-ribosyl)glycinamide <=> N2-Formyl-N1-(5-phospho-D-ribosyl)glycinamide + H+ + 5,6,7,8-Tetrahydrofolate  (cytoplasm)
   Genes: HK20_10620

5. Phosphoribosylformylglycinamidine synthase, EC 6.3.5.3
   ATP + N2-Formyl-N1-(5-phospho-D-ribosyl)glycinamide + L-Glutamine + H2O => ADP + 2-(Formamido)-N1-(5-phospho-D-ribosyl)acetamidine + L-Glutamate + H+ + Phosphate  (cytoplasm)
   Genes: HK20_01500 and HK20_01490 and HK20_01485

6. Phosphoribosylaminoimidazole synthase, EC 6.3.3.1
   ATP + 2-(Formamido)-N1-(5-phospho-D-ribosyl)acetamidine => ADP + 5-amino-1-(5-phospho-D-ribosyl)imidazole + 2 H+ + Phosphate  (cytoplasm)
   Genes: HK20_10625